Organism: Edwardsiella ictaluri (strain 93-146)

Member: Glycerol-3-phosphate dehydrogenase [NAD(P)+], gene gpsA (NT01EI_3815), UniProt C5BC33, EC 1.1.1.94
  dihydroxyacetone phosphate + NADH + H(+) => sn-glycerol 3-phosphate + NAD(+) [RHEA:11092]
  dihydroxyacetone phosphate + NADPH + H(+) => sn-glycerol 3-phosphate + NADP(+) [RHEA:11096]
  Location: Cytoplasm
  Evidence for the pathway: by sequence model

Pathway: glycerophospholipid metabolism (membrane lipid metabolism) in Edwardsiella ictaluri (strain 93-146).
